Merged network of compounds and pathway targets
α-Glucosidase Inhibition-Guided Network Pharmacology and Molecular Docking Reveal the Antidiabetic Potential of Cichorium intybus as a Functional Food. Abdul Bari Shah, et al. Int J Mol Sci. 2025 Oct;26(19). PMC12525158, F7

(A) Merged network of compounds and pathway targets. Thirteen selected compounds were associated with 240 possible targets and four distinct pathways significant to diabetes. (B) Representation of the top 20 ranked compounds and genes inside the merged network of compounds and pathway targets. All colors represent the interactions, with deeper colors indicating stronger interactions and lighter colors indicating weaker interactions

Automatic matches of the figure's words to Homo sapiens gene names (unchecked): ACHE, TLR4, SCD, CNR2, PIK3CA, KLF5, FFAR4, NFKB1, ACACA, PRKCZ, ESR2, ALOX12, PIK3R1, TTR, NFE2L2, MIF, HIF1A, GPBAR1
